Curated chemical-gene interactions, Comparative Toxicogenomics Database
Organism: Danio rerio

The compound results in increased expression of mRNA:
- adm2a, ak3, ampd3b, angpt2b, apoa1b, apoea, asb15b, atf2, bmal1a, bmal1b, brd2a, c6ast3, ccr9a, cd74b, cel.1, cel.2, clocka, col4a2, colgalt2b, cpa1, cpa4, cpa5, cpb1, cry3b, cry4, crybg2, crygm2a, crygm7, crygs1, cyp2ae1, cyp4v2b, dnase1, dop1b, dpy19l1l, dsela, ela3l, foxp1a, ftcd, gip, gjd6, gngt2a, grna, hbbe3, hsf5, hspbap1, igfbp1b, ikzf4, il10ra, il17a/f1, il17c, insig1, lrit2, mb, midn, miox, mt, mxa, mxd3, mybpc1, ndrg1b, neurod1, nfil3-5, nme4, nr0b2a, opn1mw1, opn1mw2, or30by3, or42c2, p4ha3, pcgf5b, pdpk1a, pgrmc1, phactr4a, pnpla7a, pth1a, rarab, rcc1, rd3, rorca, rps7, samsn1a, scrib, sema6d, setd5, shc2, shq1, slc67a1, slc24a5, slc26a6l1, slc60a1b, smpd1, sos2, srfa, srsf7b, st3gal7, taf6l, tas2r203, tlr21, tmem110l, tmx3a, trac, uck1, zbtb2a (PMID 20980353)

The compound results in decreased expression of mRNA:
- abcc4, abhd2a, ace, ADARB1, ankrd1b, anpeplb, apex1, apobb.1, aqp8a.2, arr3a, arr3b, asah2, bhlhe41, blf, cabp5b, cavin4b, cd81a, chia.1, col4a5, cry1b, cry2, cry5, cry-dash, ctsbb, cyp2x9, cyp3c4, dbpb, dhrs11b.1, dhrs12, erlin1, fam169aa, gch2, got2a, grk7a, guca1aa, guca1c, guca1d, guca1g, gucy2d, gypc, hells, higd1a, itgb4, lct, mcm2, mcm5, mep1a.1, mep1a.2, mogat2, mpv17l2, mthfd2, mtr, mvk, mylipb, ncaldb, nme2a, nr1d1, opn1lw2, opn1sw2, otud7b, p2rx7, pde6c, per1a, per1b, per2, ppa1a, rh50, rhbg, rnf34b, rps26l, saga, samsn1b, sgms2a, slc1a2a, slc1a8b, slc2a15a, slc39a4, stoml3b, tefa, tph1b, tsku, UBTD1, ugt1a1, usp22, vat1, wdr76, xpc, znf395b (PMID 20980353)

The compound affects the expression of mRNA:
- cpa2, il10, ndufs8b, rpl13 (PMID 20980353)

Compound: midostaurin (MeSH C059539)
